calcium 7tm c
Organism: Homo sapiens
Source: HPMR, functional category of intercellular communication
Parent category: receptor

Members (5):
- CASR, GPR156, TAS1R1, TAS1R2, TAS1R3